SynGO synapse annotation of Glra2
Organism: Mus musculus
Type: Gene Ontology causal activity model
Rationale: Figure 3. "High-power fluorescence micrographs of vertical sections through the inner plexiform layer of mouse retinae that were doubly labeled for GlyR α2 and synaptic markers." "Figure 3D-F shows a section that was doubly labeled for GlyR α2 (Fig. 3D) and gephyrin (Fig. 3E). Superposition (Fig. 3F) shows that many of the GlyR α2 puncta coincide with gephyrin clusters (boxes in Fig. 3D-F). This was also assessed quantitatively in six sections (see Materials and Methods), and a mean coincidence rate of 46.7% ± 4.4% (mean ± SD) was found." "integral component of ... membrane" term was selected based on protein's known transmembrane topology. Experimental description: "High-power fluorescence micrographs of vertical sections through the inner plexiform layer of mouse retinae that were doubly labeled for GlyR α2 and synaptic markers." "To study the expression of GlyR α2 in the retina at the protein level, a novel polyclonal antiserum against the C-terminus of the subunit was raised. However, this antiserum showed some cross-reactivity with the α1 subunit. By contrast, an additional polyclonal antiserum against the N-terminus of the GlyR α2 subunit showed no cross-reactivity with other GlyR subunits."
Gene products: Glra2

Annotated activities:
1. activity of Glra2 [PMID 15329889]
   occurs in: postsynaptic specialization membrane (part of GABA-ergic synapse) [PMID 15329889]